ZNF740: pathway-derived functional interactions
Reactome functional interaction network. Organism: Homo sapiens.

ZNF740 is acted on by [expression control] GABPA, NR3C1, ZNF263.